MNXR193582: 17alpha-hydroxyprogesterone deacetylase

Reaction: 3alpha,17alpha-dihydroxy-5alpha-pregnan-20-one (MNXM1132672) + a reduced flavin (MNXM728238) + O2 (MNXM735438) = acetate (MNXM26) + an oxidized flavin (MNXM729100) + androsterone (MNXM730462) + H2O (WATER)
Not balanced or not checked.
EC numbers: 1.14.14.32 (17alpha-hydroxyprogesterone deacetylase)

The same reaction in each source database:
- MetaCyc RXN-21976: 17-hydroxybrexanolone + a reduced [NADPH-hemoprotein reductase] + dioxygen => androsterone + acetate + an oxidized [NADPH-hemoprotein reductase] + H2O + H+
